MIBiG BGC0000145: salinosporamide A

Organism: Salinispora tropica (NCBI taxon 168695)
Biosynthetic class: NRPS, Type I; PKS
Locus: EF397502.1. Evidence linking the locus to the compound: Knock-out studies
Annotation: completeness unknown, quality questionable.

Compounds
- salinosporamide A: C15H20ClNO4, 313.1081 Da; SMILES [H][C@](O)([C@@]1([H])CCCC=C1)[C@@]12NC(=O)[C@H](CCCl)[C@]1(C)OC2=O; bioactivity: cytotoxic; database ids npatlas:NPA011013, pubchem:11695330

Assembly line
Module Unk01 on salB (NRPS type1): adenylation selecting 3S-cyclohex-2-enylalanine [Structure-based inference [PMID 19590008]]

Genes, in cluster order
- salU (ABP73634.1): SalU
- salT (ABP73635.1): SalT
- salS (ABP73636.1): SalS
- salRIII (ABP73637.1): SalRIII. predicted role: regulatory
- salQ (ABP73638.1): SalQ. predicted role: biosynthetic, additional; domains TPP_enzyme_C
- salRII (ABP73639.1): SalRII. predicted role: regulatory
- salO (ABP73640.1): SalO
- salN (ABP73641.1): SalN
- salM (ABP73642.1): SalM. predicted role: biosynthetic, additional; domain order PKS_KR
- salL (ABP73643.1): SalL
- salK (ABP73644.1): SalK
- salA (ABP73645.1): SalA. predicted role: biosynthetic; domain order ACP - PKS_KS(Hybrid-KS) - PKS_AT - PKS_AT - PP-binding - Condensation_LCL
- salB (ABP73646.1): SalB. predicted role: biosynthetic; domain order AMP-binding - PCP
- salC (ABP73647.1): SalC. predicted role: biosynthetic; domain order PKS_KS(Trans-AT-KS) - Trans-AT_docking
- salD (ABP73648.1): SalD. predicted role: biosynthetic, additional; domains p450
- salE (ABP73649.1): SalE. predicted role: biosynthetic, additional
- salF (ABP73650.1): SalF. predicted role: biosynthetic, additional; domains PF00561, Abhydrolase_6
- salG (ABP73651.1): SalG. predicted role: biosynthetic, additional; domain order PKS_ER
- salH (ABP73652.1): SalH
- salI (ABP73653.1): SalI
- salJ (ABP73654.1): SalJ

References: PMID 19590008